Golgi-to-lysosome trafficking under physiological and pathological conditions
Failure of lysosomal acidification and endomembrane network in neurodegeneration. Seo-Hyun Kim, et al. Exp Mol Med. 2025 Nov;57(11). PMC12686521, F2

a–d Golgi-to-lysosome trafficking under physiological conditions: In healthy cells, a Golgi-to-lysosome pH gradient (Golgi ~6.7 to lysosomes ~4.5-5) maintained by V-ATPase (subunits V0a2 and V1A) ensures proper sequential binding and release of lysosomal enzymes and their receptors, facilitating precise cargo sorting (a). Lysosomal enzymes are targeted via the M6P pathway, which depends on the trafficking factor LYSET for proper M6P tagging and recognition. Lysosomal pro-hydrolases are tagged with M6P and bound by M6PR in the Golgi, ensuring their delivery to endosomes/lysosomes (b). The AP-4 adaptor complex mediates clathrin-dependent trafficking of sorting-specific cargos, such as Sortilin-1 and ATG9A, from the TGN to endolysosomes, thus maintaining lysosomal membrane integrity and neuronal autophagy homeostasis (c). Golgi structural proteins GRASP55/65 together with their multimerization partner GM130 preserve Golgi ribbon integrity, which is crucial for efficient enzyme sorting and vesicle formation (d). e–g Golgi-to-lysosome trafficking under pathological conditions: In AD, early Golgi fragmentation disrupts sorting, causing aberrant trafficking of amyloid-processing proteins (BACE1, γ-secretase and APP) to early endosomes, where their colocalization drives excessive APP cleavage and pathological Aβ generation (e). In PD, cytosolic α-Syn abnormally associates with the Golgi matrix protein GM130, inducing Golgi structural disorganization and fragmentation in dopaminergic neurons. Concurrently, familial PD mutations in LRRK2 result in aberrant phosphorylation of Rab8a and Rab10, which impairs their normal function in vesicle trafficking and cargo sorting at the Golgi. Another PD-linked defect involves the retromer complex; mutant VPS35 fails to efficiently mediate retrograde transport of receptors from endosomes back to the Golgi. This includes impaired retrieval of the M6P receptor and other cargo, leading to deficits in lysosomal enzyme recycling and exacerbating lysosomal dysfunction (f). Wild-type (WT) Htt normally scaffolds a trafficking complex with Rab8 and OPTN, which links Golgi-derived vesicles to the dynein motor for delivery to degradative compartments. In HD, mHtt disrupts this complex, impairing vesicle sorting and lysosomal trafficking and causing autophagosome misrouting, protein aggregate accumulation and defective degradation (g)

Candidate Homo sapiens genes, from OCR of the figure and alias matching: APP, LYSET, M6PR, RAB8A, LRRK2, RAB10, VPS35, ATG9A, OPTN
